MNXR184616: reaction in the MetaNetX namespace

Reaction: (5Z,8Z,11Z,14Z)-eicosatetraenoate (MNXM1107770) + H(+) (MNXM1) + O2 (MNXM735438) + NADPH (MNXM738702) = NADP(+) (MNXM5) + (15R)-hydroxy-(5Z,8Z,11Z,13E)-eicosatetraenoate (MNXM734295) + H2O (WATER)
Mass and charge balanced.
Compounds:
- (5Z,8Z,11Z,14Z)-eicosatetraenoate (MNXM1107770; chebi:32395), C20H31O2, charge -1, SMILES CCCCC/C=C\C/C=C\C/C=C\C/C=C\CCCC(=O)[O-]
- H(+) (MNXM1; mnx:PROTON), H, charge 1, SMILES [H+]
- O2 (MNXM735438; chebi:15379), O2, charge 0, SMILES O=O
- NADPH (MNXM738702; chebi:57783), C21H26N7O17P3, charge -4, SMILES NC(=O)C1=CN([C@@H]2O[C@H](COP(=O)([O-])OP(=O)([O-])OC[C@H]3O[C@@H](N4C=NC5=C4N=CN=C5N)[C@H](OP(=O)([O-])[O-])[C@@H]3O)[C@@H](O)[C@H]2O)C=CC1
- NADP(+) (MNXM5; chebi:58349), C21H25N7O17P3, charge -3, SMILES NC(=O)C1=CC=C[N+]([C@@H]2O[C@H](COP(=O)([O-])OP(=O)([O-])OC[C@H]3O[C@@H](N4C=NC5=C4N=CN=C5N)[C@H](OP(=O)([O-])[O-])[C@@H]3O)[C@@H](O)[C@H]2O)=C1
- (15R)-hydroxy-(5Z,8Z,11Z,13E)-eicosatetraenoate (MNXM734295; chebi:78837), C20H31O3, charge -1, SMILES CCCCC[C@@H](O)/C=C/C=C\C/C=C\C/C=C\CCCC(=O)[O-]
- H2O (WATER; mnx:WATER), H2O, charge 0, SMILES [H]O[H]

The same reaction in each source database:
- ModelSEED rxn42449: NADPH + O2 + H+ + Arachidonate = H2O + NADP + (15R)-hydroxyeicosapentaenoate
